Pathway figure: Gasotransmitters for the Therapeutic Prevention of Hypertension and Kidney Disease
Paper: Gasotransmitters for the Therapeutic Prevention of Hypertension and Kidney Disease. Chien-Ning Hsu, et al. Int J Mol Sci. 2021 Aug;22(15):7808. PMC8345973, F1
Candidate Homo sapiens genes, from OCR of the figure and alias matching: CBS, CAT, DAO
Candidate Mus musculus genes, from OCR of the figure and alias matching: Cbs, Cat, Dao, H2-S

Caption: Schematic illustration of the enzymatic synthesis of NO, CO, and H2S and downstream signaling able to maintain maternal and feto-placental homeostasis. NO (upper panel) is formed by neuronal NOS (nNOS), endothelial NOS (eNOS), and inducible NOS (iNOS) from L-Arginine. Heme oxygenase-1 (HO-1) and -2 (HO-2) enzymes degrade heme to generate CO, iron, and biliverdin (middle panel). Three enzymes have been identified to enzymatically generate H2S (Lower panel), cystathionine β-synthase (CBS), cystathionine γ-lyase (CSE), and 3-mercaptopyruvate sulphurtransferase (3MST). CBS and CSE produce H2S using L-cysteine. In an alternative pathway, 3-mercaptopyruvate (3-MP), the substrate for 3MST to produce H2S, is provided by cysteine aminotransferase (CAT) using L-Cysteine and D-amino acid oxidase (DAO) using D-Cysteine, respectively. The blue arrow lines indicate downstream signals of gasotransmitters in the maintenance of homeostasis in pregnancy. NO and CO both can activate soluble guanylate cyclase (sGC) to increase cGMP, resulting in smooth muscle relaxation. The large-conductance Ca2+-activated K+ channel (BKCa) can also be regulated by NO and CO to elicit vasodilatation. Additionally, through the activation of ATP-sensitive K+-channels (KATP), H2S can cause vasodilation in pregnancy.
